At3g62590 {ECO:0000313|Araport:AT3G62590, (Phospholipase A1 PLIP3, chloroplastic, Q940L4), Arabidopsis thaliana
============================================================

Lipid metabolism enzyme curated in SwissLipids (SLP:000001916). Curated reactions: 2.

1. 1-(9Z-octadecenoyl)-2-hexadecanoyl-sn-glycero-3-phosphocholine + H2O => (9Z)-octadecenoate + 2-hexadecanoyl-sn-glycero-3-phosphocholine + H+ (RHEA:38788)
2. 1-hexadecanoyl-2-(9Z-octadecenoyl)-sn-glycero-3-phosphocholine + H2O => 2-(9Z-octadecenoyl)-sn-glycero-3-phosphocholine + hexadecanoate + H+ (RHEA:38784)